Pathway figure: Methionine-mediated regulation of autophagy
Paper: New insights into methionine’s role in maintaining intestinal stem cell regeneration via autophagy regulation. Yaxue Lv, et al. Anim Nutr. 2025 Dec;23(NA). PMC12657756, F4
Text mining of the figure suggests these Homo sapiens genes: MTOR, MDM2, ATG13, ATG101, ATG14, PIK3C3, NRBF2, EP300, ATG3, ATG12, ATG5, ATG7

Caption: Methionine-mediated regulation of autophagy. DNA methylation and protein methylation affect the occurrence of autophagy. Specifically, DNA methylation is involved in autophagy through epigenetic modification of autophagy signaling pathways such as PI3K/AKT signaling pathway and AMPK/mTOR signaling pathway. Protein methylation participates in autophagy through epigenetic modification of autophagy related proteins. Stress signals are transmitted to the interior of cells through multiple pathways, activating autophagy-related proteins (such as ULK1/2, Beclin-1, etc.). The activation of these proteins promotes the formation and maturation of autophagosomes, which in turn initiates the autophagy process. Polyamines are first acetylated through the action of acetyltransferase to produce acetylated polyamines. Subsequently, interacting with autophagy-related proteins, this interaction promotes the maturation of autophagosomes and the progression of the autophagy process. AC = acetylation; AKT = protein kinase B; AMBRA1 = autophagy and beclin 1 regulator 1; AMPK = AMP-activated protein kinase; ATG = autophagy-related genes; DNMT = DNA methyltransferase; EP300 = E1A binding protein p300; G9A = euchromatic histone lysine N-methyltransferase 2; LC3-Ⅲ = microtubule-associated protein 1 light chain 3-Ⅲ; MDM2 = murine double minute 2; mTOR = mammalian target of rapamycin; NRBF2 = nuclear receptor binding factor 2; PI3K = phosphoinositide 3-kinase; PtdIns3K = phosphatidylinositol 3-kinase; ULK1 = Unc-51 like autophagy activating kinase 1; USO1  USO1 vesicle transport factor; WIPI = WD-repeat protein interacting with phosphoinositide
